A biochemical reaction

Equation:
Formyl-L-methionyl peptide + H2O <=> Methionyl peptide + Formate

Compounds:
- H2O (C00001, H2O)
- Formate (C00058, CH2O2)
- Formyl-L-methionyl peptide (C11439, C12H17N4O6SR3)
- Methionyl peptide (C11440, C11H17N4O5SR3)

Substrate-product pairs:
- Formyl-L-methionyl peptide / Methionyl peptide (RC00165)
- Formate / Formyl-L-methionyl peptide (RC00323)

The reaction described above: formyl-L-methionyl peptide amidohydrolase
KEGG reaction R05635

Enzymes:
- peptide deformylase (EC 3.5.1.88)

Cross-references:
- RHEA: 24423
